Crosstalk between Wnt, RA and related signaling pathways in orofacial clefts
Wnt signaling in orofacial clefts: crosstalk, pathogenesis and models. Kurt Reynolds, et al. Dis Model Mech. 2019 Feb 1;12(2):dmm037051. PMC6398499, F4

Crosstalk between Wnt, RA and related signaling pathways in orofacial clefts. A surplus (+) of RA induces cleft palate, and RA is known to interact directly with the canonical Wnt pathway. In orofacial primordia, retinol dehydrogenases (Rdhs) convert vitamin A (retinol) to retinaldehyde, which subsequently produces RA mainly via the aldehyde dehydrogenase Aldh1a3. RA represses Wnt signaling, while Lrp6-mediated canonical Wnt signaling represses Aldh1a3 expression in the orofacial epithelium, suggesting a reciprocal negative regulation between the Wnt and RA pathways. The cytochrome P450 family member Cyp26b1 is responsible for RA degradation, thereby regulating the endogenous levels of RA. Fgf10 and Tbx1 may act downstream of Cyp26b1 during palatogenesis. The phenotypic outcomes of the key signaling components highlighted in this figure were demonstrated in the respective mutant mouse models.

Possible Homo sapiens genes, matched automatically to the figure's text: ALDH1A3, FGF10, TBX1, LRP6, CYP26B1
Possible Mus musculus genes, matched automatically to the figure's text: Aldh1a3, Fgf10, Tbx1, Lrp6, Cyp26b1
